Signaling by NOTCH3

Organism: Homo sapiens
Source: Reactome R-HSA-9012852; GO: Notch signaling pathway (GO:0007219)

Similar to NOTCH1, NOTCH3 is activated by delta-like and jagged ligands (DLL/JAG) expressed in trans on a neighboring cell. The activation triggers cleavage of NOTCH3, first by ADAM10 at the S2 cleavage site, then by gamma-secretase at the S3 cleavage site, resulting in the release of the intracellular domain of NOTCH3, NICD3, into the cytosol. NICD3 subsequently traffics to the nucleus where it acts as a transcriptional regulator. NOTCH3 expression pattern is more restricted than the expression patterns of NOTCH1 and NOTCH2, with predominant expression of NOTCH3 in vascular smooth muscle cells, lymphocytes and the nervous system (reviewed by Bellavia et al. 2008). Based on the study of Notch3 knockout mice, Notch3 is not essential for embryonic development or fertility (Krebs et al. 2003).
Germline gain-of-function NOTCH3 mutations are an underlying cause of the CADASIL syndrome - cerebral autosomal dominant arteriopathy with subcortical infarcts and leukoencephalopathy. CADASIL is characterized by degeneration and loss of vascular smooth muscle cells from the arterial wall, predisposing affected individuals to an early onset stroke (Storkebaum et al. 2011). NOTCH3 promotes survival of vascular smooth muscle cells at least in part by induction of CFLAR (c FLIP), an inhibitor of FASLG activated death receptor signaling. The mechanism of NOTCH3 mediated upregulation of CFLAR is unknown; it is independent of the NOTCH3 coactivator complex and involves an unelucidated crosstalk with the RAS/RAF/MAPK pathway (Wang et al. 2002).
In rat brain, NOTCH3 and NOTCH1 are expressed at sites of adult neurogenesis, such as the dentate gyrus (Irvin et al. 2001). NOTCH3, similar to NOTCH1, promotes differentiation of the rat adult hippocampus derived multipotent neuronal progenitors into astroglia (Tanigaki et al. 2001). NOTCH1, NOTCH2, NOTCH3, and their ligand DLL1 are expressed in neuroepithelial precursor cells in the neural tube of mouse embryos. Together, they signal to inhibit neuronal differentiation of neuroepithelial precursors. Expression of NOTCH3 in mouse neuroepithelial precursors is stimulated by growth factors BMP2, FGF2, Xenopus TGF beta5 - homologous to TGFB1, LIF, and NTF3 (Faux et al. 2001).
In mouse telencephalon, NOTCH3, similar to NOTCH1, promotes radial glia and neuronal progenitor phenotype. This can, at least in part be attributed to NOTCH mediated activation of RBPJ-dependent and HES5-dependent transcription (Dang et al. 2006).
In mouse spinal cord, Notch3 is involved in neuronal differentiation and maturation. Notch3 knockout mice have a decreased number of mature inhibitory interneurons in the spinal cord, which may be involved in chronic pain conditions (Rusanescu and Mao 2014).
NOTCH3 amplification was reported in breast cancer, where NOTCH3 promotes proliferation and survival of ERBB2 negative breast cancer cells (Yamaguchi et al. 2008), and it has also been reported in ovarian cancer (Park et al. 2006). NOTCH3 signaling is involved in TGF beta (TGFB1) signaling-induced eptihelial to mesenchimal transition (EMT) (Ohashi et al. 2011, Liu et al. 2014)
NOTCH3 indirectly promotes development of regulatory T cells (Tregs). NOTCH3 signaling activates pre-TCR-dependent and PKC-theta (PRKCQ)-dependent NF-kappaB (NFKB) activation, resulting in induction of FOXP3 expression (Barbarulo et al. 2011). Deregulated NOTCH3 and pre-TCR signaling contributes to development of leukemia and lymphoma (Bellavia et al. 2000, Bellavia et al. 2002).
References, PMID: 10880446, 16778208, 16508304, 25080992, 21349854, 11182080, 18758477, 11438922, 21508258, 25164209, 22030550, 11891328, 21890822, 11466430, 11925448, 18339869, 14595837

Part of: Signaling by NOTCH
Child pathways:
- NOTCH3 Intracellular Domain Regulates Transcription
- NOTCH3 Activation and Transmission of Signal to the Nucleus

Members (sub-pathways included) (49): ADAM10, APH1A, APH1B, CREBBP, DLGAP5, DLL1, DLL4, EGF, EGFR, EP300, FABP7, HES1, HES5, HEY1, HEY2, HEYL, IKZF1, JAG1, JAG2, KAT2A, KAT2B, MAML1, MAML2, MAML3, MAMLD1, MIB1, MIB2, NCSTN, NEURL1, NEURL1B, NOTCH1, NOTCH3, PBX1, PLXND1, PSEN1, PSEN2, PSENEN, PTCRA, RBPJ, RPS27A, SNW1, STAT1, TACC3, UBA52, UBB, UBC, WWC1, WWP2, YBX1